UDP-3-O-[3-hydroxymyristoyl] glucosamine N-acyltransferase (lpxD, b0179, UniProt P21645); also called Protein firA, Rifampicin resistance protein

Organism: Escherichia coli K-12 MG1655
EC: 2.3.1.191
General function: Involved in transferase activity
Specific function: UDP-3-O-(3-hydroxytetradecanoyl)glucosamine + (R)-3-hydroxytetradecanoyl-[acyl-carrier-protein] = UDP-2,3-bis(3- hydroxytetradecanoyl)glucosamine + [acyl-carrier-protein]

Reactions
UDP-2,3-Bis(3-hydroxytetradecanoyl)glucosamine + Acyl-carrier protein + (3R)-3-Hydroxytetradecanoyl-[acyl-carrier protein] <=> UDP-3-O-(3-Hydroxytetradecanoyl)-D-glucosamine + (3R)-3-Hydroxytetradecanoyl-[acyl-carrier protein] + Acyl-carrier protein
(R)-3-Hydroxytetradecanoyl-[acyl-carrier protein] + UDP-3-O-(3-Hydroxytetradecanoyl)-D-glucosamine => acyl carrier protein + Hydrogen ion + UDP-2,3-Bis(3-hydroxytetradecanoyl)glucosamine

Pathways
Lipopolysaccharide biosynthesis (PW000831); lipopolysaccharide biosynthesis II (PW001905); lipopolysaccharide biosynthesis III (PW002059)

Metabolites
3-Hydroxymyristic acid; Hydrogen ion; UDP-2,3-Bis(3-hydroxytetradecanoyl)glucosamine; UDP-2,3-bis(O-(3R)-3-Hydroxymyristoyl)-alpha-D-glucosamine; UDP-2-N,3-O-bis[(3R)-3-hydroxytetradecanoyl]-α-D-glucosamine; UDP-3-O-(3-Hydroxytetradecanoyl)-D-glucosamine

Gene Ontology
Function: catalytic activity; transferase activity; transferase activity, transferring acyl groups; transferase activity, transferring acyl groups other than amino-acyl groups
Process: lipid A biosynthetic process; metabolic process; organophosphate metabolic process; phospholipid biosynthetic process; phospholipid metabolic process

References
PMID 9278503, PMID 1987124, PMID 1602961, PMID 16738553, PMID 8444173, PMID 8366125, PMID 1429432